Organism: Homo sapiens
Category: Metabolite Pathway / Drug Metabolism

Description
Fluorouracil (5-FU), sold under the brand name Adrucil among others, is a fluoropyrimidine anticancer drug. By injection into a vein, it is used to treat colon cancer, esophageal cancer, stomach cancer, pancreatic cancer, breast cancer, and cervical cancer. As a cream, it is used for actinic keratosis, basal cell carcinoma, and skin warts. Fluorouracil is on the World Health Organization's List of Essential Medicines, the most effective and safe medicines needed in a health system . Fluorouracil exerts cytotoxic effects on the cell by direct incorporation into DNA and RNA as well as by inhibiting thymidylate synthase.

Steps
1. Fluorouracil => Thymidylate synthase (TYMS); in Cytosol

Proteins
Thymidylate synthase (TYMS, P04818)

Metabolites
Fluorouracil

References
PMID 12724731, PMID 1707544, PMID 2987839, PMID 2243092, PMID 12706868

Pathway: Fluorouracil Metabolism Pathway (SMP0000608, PW000584)